Fatty acid biosynthesis; rn00071 Fatty acid degradation; rn01100 Metabolic pathways; rn01212 Fatty acid metabolism in Acinetobacter baumannii ATCC 19606 = CIP 70.34 = JCM 6841
Subsystem of Curated model of A. baumannii ATCC 19606 (BioModels MODEL2406250008), a genome-scale metabolic model of Acinetobacter baumannii ATCC 19606 = CIP 70.34 = JCM 6841. It holds 1 reaction and 1 gene.

- ATP + CoA + Hexadecanoic acid → Diphosphate + AMP + Palmitoyl-CoA in the cytoplasm. Palmitate:CoA ligase (AMP-forming) (EC 6.2.1.3), encoded by PROKKA_02813.